One subsystem of Jerby2010_Liver_Metabolism (BioModels MODEL1009150002), a genome-scale metabolic model of an unnamed organism: 36 reactions and 12 genes.

1. fatty-acid--CoA ligase
   Arachidic acid + ATP + Coenzyme A ⇌ AMP + arachidyl coenzyme A + Diphosphate  (cytoplasm)
   Genes: 2180.1

2. fatty-acid--CoA ligase
   ATP + Coenzyme A + cervonic acid, C22:6 n-3 ⇌ AMP + cervonyl coenzyme A + Diphosphate  (cytoplasm)
   Genes: 2180.1

3. fatty-acid--CoA ligase
   ATP + Coenzyme A + elaidic acid ⇌ AMP + trans-Octadec-2-enoyl-CoA + Diphosphate  (cytoplasm)
   Genes: 2180.1

4. fatty-acid--CoA ligase
   adrenic acid + ATP + Coenzyme A ⇌ adrenyl coenzyme A + AMP + Diphosphate  (cytoplasm)
   Genes: 2180.1

5. fatty-acid--CoA ligase, EC 6.2.1.3
   ATP + Coenzyme A + linoleic acid (all cis C18:2) n-6 ⇌ AMP + linoleic coenzyme A + Diphosphate  (cytoplasm)
   Genes: 2180.1

6. C181 fatty acid activation
   ATP + Coenzyme A + octadecenoate (n-C18:1) → AMP + Octadecenoyl-CoA (n-C18:1CoA) + Diphosphate  (cytoplasm)
   Genes: (2180.1) or (2181.2) or (2181.1)

7. fatty-acid--CoA ligase
   ATP + Coenzyme A + pristanic acid → AMP + Diphosphate + pristanoyl coa  (cytoplasm)
   Genes: 11001.1

8. fatty-acid--CoA ligase
   ATP + Coenzyme A + lignoceric acid ⇌ AMP + lignocericyl coenzyme A + Diphosphate  (cytoplasm)
   Genes: 2180.1

9. fatty-acid--CoA ligase (octanoate)
   ATP + Coenzyme A + octanoate (n-C8:0) → AMP + Octanoyl-CoA (n-C8:0CoA) + Diphosphate  (cytoplasm)
   Genes: (2181.1) or (2181.2)

10. arachidonic acid activation
   arachidonic acid + ATP + Coenzyme A → AMP + C20:4-CoA + Diphosphate  (cytoplasm)
   Genes: (22305.1) or (2181.2) or (2181.1) or (2180.1) or (22305.2) or (2182.1) or (2182.2)

11. fatty-acid--CoA ligase, EC 6.2.1.15
   arachidonic acid + ATP + Coenzyme A ⇌ AMP + C20:4-CoA + Diphosphate  (cytoplasm)
   Genes: 2180.1

12. fatty-acid--CoA ligase (tetradecanoate)
   ATP + Coenzyme A + tetradecanoate (n-C14:0) → AMP + Diphosphate + Tetradecanoyl-CoA (n-C14:0CoA)  (cytoplasm)
   Genes: 2181.1

13. fatty-acid--CoA ligase
   ATP + Coenzyme A + pentadecanoate ⇌ AMP + Diphosphate + pentadecanoyl Coenzyme A  (cytoplasm)
   Genes: (22305.2) or (2182.1) or (2180.1) or (2181.2) or (2181.1) or (22305.1)

14. fatty-acid--CoA ligase
   ATP + Coenzyme A + heptadecanoate ⇌ AMP + heptadecanoyl coa + Diphosphate  (cytoplasm)
   Genes: (22305.2) or (2182.1) or (2180.1) or (2181.2) or (2181.1) or (22305.1)

15. fatty-acid--CoA ligase
   ATP + Coenzyme A + gamma-linolenic acid ⇌ AMP + gamma-linolenoyl-CoA + Diphosphate  (cytoplasm)
   Genes: 2180.1

16. C160 fatty acid activation
   ATP + Coenzyme A + Hexadecanoate (n-C16:0) → AMP + Palmitoyl-CoA (n-C16:0CoA) + Diphosphate  (cytoplasm)
   Genes: (2181.2) or (22305.2) or (51703.1) or (22305.1) or (2180.1) or (2181.1)

17. fatty-acid--CoA ligase
   ATP + Coenzyme A + tetracosatetraenoic acid n-6 ⇌ AMP + Diphosphate + tetracosatetraenoyl coenzyme A  (cytoplasm)
   Genes: 2180.1

18. fatty-acid--CoA ligase
   ATP + Coenzyme A + nervonic acid ⇌ AMP + nervonyl coenzyme A + Diphosphate  (cytoplasm)
   Genes: 2180.1

19. fatty-acid--CoA ligase
   ATP + Coenzyme A + dihomo-gamma-linolenic acid (n-6) ⇌ AMP + dihomo-gamma-linolenyl coenzyme A + Diphosphate  (cytoplasm)
   Genes: 2180.1

20. fatty-acid--CoA ligase, EC 6.2.1.3
   ATP + Coenzyme A + alpha-Linolenic acid, C18:3, n-3 ⇌ AMP + alpha-Linolenoyl-CoA + Diphosphate  (cytoplasm)
   Genes: 2180.1

21. fatty-acid--CoA ligase
   ATP + Coenzyme A + linoelaidic acid (all trans C18:2) ⇌ AMP + linoelaidyl coenzyme A + Diphosphate  (cytoplasm)
   Genes: 2180.1

22. Beta oxidation  fatty acid
   4 Coenzyme A + 3 Flavin adenine dinucleotide oxidized + 4 H2O + trans-Hexadec-2-enoyl-CoA + 4 Nicotinamide adenine dinucleotide → 4 Acetyl-CoA + 3 Flavin adenine dinucleotide reduced + 4 H+ + 4 Nicotinamide adenine dinucleotide - reduced + Octanoyl-CoA (n-C8:0CoA)  (mitochondrion)
   Genes: (34.1) or (35.1)

23. fatty-acid--CoA ligase (n-C26:0)
   ATP + Coenzyme A + hexacosanoate (n-C26:0) ⇌ AMP + Hexacosanoyl-CoA (n-C26:0CoA) + Diphosphate  (cytoplasm)
   Genes: 2180.1

24. fatty-acid--CoA ligase
   ATP + Coenzyme A + docosa-4,7,10,13,16-pentaenoic acid (n-6) ⇌ AMP + docosa-4,7,10,13,16-pentaenoyl coenzyme A + Diphosphate  (cytoplasm)
   Genes: 2180.1

25. fatty-acid--CoA ligase (butanoate), mitochondrial, EC 6.2.1.2
   ATP + Butyrate (n-C4:0) + Coenzyme A → AMP + Butanoyl-CoA + Diphosphate  (mitochondrion)
   Genes: 116285.1

26. fatty-acid--CoA ligase
   ATP + Coenzyme A + tetracosahexaenoic acid, n-3 ⇌ AMP + Diphosphate + tetracosahexaenoyl coenzyme A  (cytoplasm)
   Genes: 2180.1

27. C226 fatty acid activation
   ATP + Coenzyme A + cervonic acid, C22:6 n-3 → AMP + cervonyl coenzyme A + Diphosphate  (cytoplasm)

28. fatty-acid--CoA ligase
   ATP + clupanodonic acid + Coenzyme A ⇌ AMP + clupanodonyl CoA + Diphosphate  (cytoplasm)
   Genes: 2180.1

29. fatty-acid--CoA ligase
   ATP + Coenzyme A + vaccenic acid ⇌ AMP + Diphosphate + vaccenyl coenzyme A  (cytoplasm)
   Genes: 2180.1

30. fatty-acid--CoA ligase (hexadecenoate)
   ATP + Coenzyme A + Hexadecenoate (n-C16:1) ⇌ AMP + Hexadecenoyl-CoA (n-C16:1CoA) + Diphosphate  (cytoplasm)
   Genes: 2180.1

31. fatty-acid--CoA ligase
   ATP + Coenzyme A + tetracosapentaenoic acid, n-6 ⇌ AMP + Diphosphate + tetracosapentaenoyl coenzyme A, n-6  (cytoplasm)
   Genes: 2180.1

32. fatty-acid--CoA ligase
   ATP + Coenzyme A + stearidonic acid C18:4, n-3 ⇌ AMP + Diphosphate + stearidonyl coenzyme A  (cytoplasm)
   Genes: 2180.1

33. fatty-acid--CoA ligase
   ATP + Coenzyme A + eicosatetranoic acid ⇌ AMP + eicosatetranoyl coenzyme A + Diphosphate  (cytoplasm)
   Genes: 2180.1

34. C180 fatty acid activation
   ATP + Coenzyme A + octadecanoate (n-C18:0) → AMP + Diphosphate + Stearoyl-CoA (n-C18:0CoA)  (cytoplasm)
   Genes: (22305.2) or (2181.2) or (51703.1) or (2181.1) or (2180.1) or (22305.1)

35. fatty-acid--CoA ligase
   ATP + Coenzyme A + timnodonic acid C20:5, n-3 ⇌ AMP + Diphosphate + timnodonyl coenzyme A  (cytoplasm)
   Genes: 2180.1

36. fatty-acid--CoA ligase
   ATP + Coenzyme A + tetracosapentaenoic acid, n-3 ⇌ AMP + Diphosphate + tetracosapentaenoyl coenzyme A, n-3  (cytoplasm)
   Genes: 2180.1

Subsystem: Fatty acid activation